KHDRBS3 (KH domain containing, RNA binding, signal transduction associated 3)
Signalling relations curated in SPIKE. Organism: Homo sapiens.

- Interacts with: PSMF1 (IP) [PMID 16189514, 16713569]; RBM7 (IP) [PMID 16189514]; SIAH1 (IP) [PMID 16189514, 16713569]; BAHD1 (IP) [PMID 16189514]; CCDC33 (Y2H) [PMID 16189514, 17145710]; KHDRBS2 (IP) [PMID 16189514]; HNRNPK (IP) [PMID 16189514, 16713569]; PRKRA (Y2H) [PMID 18624398]; LNX1 (IP) [PMID 16189514, 16713569]; ZNF408 (IP) [PMID 16189514]; NUDT18 (Y2H) [PMID 16189514, 17145710]; SGSM2 (IP) [PMID 16169070]; RBMX (IP) [PMID 16189514]; HNRNPC (Y2H) [PMID 19447967]; PRMT1 (IP) [PMID 16713569]